Organism: Pseudomonas aeruginosa PAO1
Location: Extracellular
General function: movement of cell or subcellular component, cell adhesion

Gene Ontology:
Component: pilus
Process: movement of cell or subcellular component; cell adhesion

Protein: fimbrial subunit CupC1 probable fimbrial subunit protein (cupC1, PA0992)